MNXR148828: CMP-N-acetylneuraminate:beta-D-galactoside alpha-2,3-N-acetylneuraminyltransferase

Reaction: CMP + alpha-N-Acetylneuraminyl-2,3-beta-D-galactosyl-1,3-N-acetyl-alpha-D- galactosaminyl-R = CMP-N-acetyl-beta-neuraminate + beta-D-Galactosyl-1,3-N-acetyl-D-galactosaminyl-R
Not balanced or not checked.
Compounds:
- CMP (MNXM1103302; chebi:60377), C9H12N3O8P, charge -2, SMILES NC1=NC(=O)N([C@@H]2O[C@H](COP(=O)([O-])[O-])[C@@H](O)[C@H]2O)C=C1
- alpha-N-Acetylneuraminyl-2,3-beta-D-galactosyl-1,3-N-acetyl-alpha-D- galactosaminyl-R (MNXM734035; seedM:cpd02982), C28H44N3O20*3, charge 0, SMILES [*][NH2+][C@H](C([*])=O)C([*])O[C@H]1O[C@H](CO)[C@H](O)[C@H](O[C@@H]2O[C@H](CO)[C@H](O)[C@H](O[C@]3(C(=O)[O-])C[C@H](O)[C@@H](NC(C)=O)[C@H]([C@H](O)[C@H](O)CO)O3)[C@H]2O)[C@H]1NC(C)=O
- CMP-N-acetyl-beta-neuraminate (MNXM1103953; chebi:57812), C20H29N4O16P, charge -2, SMILES CC(=O)N[C@H]1[C@H]([C@H](O)[C@H](O)CO)O[C@](OP(=O)([O-])OC[C@H]2O[C@@H](N3C=CC(N)=NC3=O)[C@H](O)[C@@H]2O)(C(=O)[O-])C[C@@H]1O
- beta-D-Galactosyl-1,3-N-acetyl-D-galactosaminyl-R (MNXM730674; seedM:cpd12605), C14H24NO11*, charge 0, SMILES [*]O[C@H]1O[C@H](CO)[C@H](O)[C@H](O[C@@H]2O[C@H](CO)[C@H](O)[C@H](O)[C@H]2O)[C@H]1NC(C)=O
EC numbers: 2.4.99.4 (Transferred entry: 2.4.3.4)

The same reaction in each source database:
- ModelSEED rxn06740 (CMP-N-acetylneuraminate:beta-D-galactoside alpha-2,3-N-acetylneuraminyltransferase; CMP-N-acetylneuraminate:beta-D-galactoside; R04590; alpha-2,3-N-acetylneuraminyltransferase): CMP-N-acetylneuraminate + beta-D-Galactosyl-1,3-N-acetyl-D-galactosaminyl-R = CMP + H+ + alpha-N-Acetylneuraminyl-2,3-beta-D-galactosyl-1,3-N-acetyl-alpha-D- galactosaminyl-R
